Reaction: H+ + NADPH + O2 + 3-Fluorobenzoate <-> H2O + NADP+ + 3-Fluoro-4-hydroxybenzoic acid (SABIO-RK)

Aspergillus niger: benzoate 4-monooxygenase (EC 1.14.14.92), bphA (A2QTW5). Source: Purification and characterization of benzoate-para-hydroxylase, a cytochrome P450 (CYP53A1), from Aspergillus niger (PMID 11594739).
  - NADPH + O2 + 3-Fluorobenzoate + H+ => 3-Fluoro-4-hydroxybenzoic acid + H2O + NADP+